MNXR159231: 2-lysophosphatidylcholine O-acyl transferase (22:6(4Z,7Z,10Z,13Z,16Z,19Z)/22:6(4Z,7Z,10Z,13Z,16Z,19Z))

Reaction: 1-22:6(4Z,7Z,10Z,13Z,16Z,19Z)-2-lysophosphatidylcholine (MNXM1091655) + (4Z,7Z,10Z,13Z,16Z,19Z)-docosahexaenoyl-CoA (MNXM1104405) = Phosphatidylcholine(22:6(4Z,7Z,10Z,13Z,16Z,19Z)/22:6(4Z,7Z,10Z,13Z,16Z,19Z)) (MNXM1093808) + CoA (MNXM727276)
Not balanced or not checked.
Compounds:
- 1-22:6(4Z,7Z,10Z,13Z,16Z,19Z)-2-lysophosphatidylcholine (MNXM1091655; biggM:1agpc226)
- (4Z,7Z,10Z,13Z,16Z,19Z)-docosahexaenoyl-CoA (MNXM1104405; chebi:74298), C43H62N7O17P3S, charge -4, SMILES CC/C=C\C/C=C\C/C=C\C/C=C\C/C=C\C/C=C\CCC(=O)SCCNC(=O)CCNC(=O)[C@H](O)C(C)(C)COP(=O)([O-])OP(=O)([O-])OC[C@H]1O[C@@H](N2C=NC3=C2N=CN=C3N)[C@H](O)[C@@H]1OP(=O)([O-])[O-]
- Phosphatidylcholine(22:6(4Z,7Z,10Z,13Z,16Z,19Z)/22:6(4Z,7Z,10Z,13Z,16Z,19Z)) (MNXM1093808; biggM:pc226n3)
- CoA (MNXM727276; chebi:57287), C21H32N7O16P3S, charge -4, SMILES CC(C)(COP(=O)([O-])OP(=O)([O-])OC[C@H]1O[C@@H](N2C=NC3=C2N=CN=C3N)[C@H](O)[C@@H]1OP(=O)([O-])[O-])[C@@H](O)C(=O)NCCC(=O)NCCS

The same reaction in each source database:
- BiGG LPCAT_DHA_DHA_sn2_c (2-lysophosphatidylcholine O-acyl transferase (22:6(4Z,7Z,10Z,13Z,16Z,19Z)/22:6(4Z,7Z,10Z,13Z,16Z,19Z))): Coenzyme A + Phosphatidylcholine(22:6(4Z,7Z,10Z,13Z,16Z,19Z)/22:6(4Z,7Z,10Z,13Z,16Z,19Z)) = Cervonyl coenzyme A + 1-22:6(4Z,7Z,10Z,13Z,16Z,19Z)-2-lysophosphatidylcholine
